MNXR199821: reaction in the MetaNetX namespace

Reaction: SEP-327 (MNXM1559718) = 6-N-(4'-amino-L-glycero-beta-D-manno-heptosyl)-adenine (MNXM1559721)
Mass and charge balanced.
Compounds:
- SEP-327 (MNXM1559718; metacycM:CPD-25569), C12H19N6O5, charge 1, SMILES [NH3+][C@@H]1[C@@H](O)[C@H](O)[C@@H](NC2=C3NC=NC3=NC=N2)O[C@H]1C(O)CO
- 6-N-(4'-amino-L-glycero-beta-D-manno-heptosyl)-adenine (MNXM1559721; metacycM:CPD-25572), C12H19N6O5, charge 1, SMILES [NH3+][C@@H]1[C@H](O)[C@H](O)[C@@H](NC2=C3NC=NC3=NC=N2)O[C@@H]1[C@@H](O)CO
EC numbers: 5.1.3

The same reaction in each source database:
- MetaCyc RXN-23133: 6-N-(4'-amino-L-glycero-beta-D-manno-heptosyl)-adenine => SEP-327
